Pathway for the synthesis and transportation of acetylcholine between presynaptic and postsynaptic nerve terminals
Comprehensive Review on Alzheimer’s Disease: Causes and Treatment. Zeinab Breijyeh, et al. Molecules. 2020 Dec;25(24):5789. PMC7764106, Figure 3

The pathway for the synthesis and transportation of acetylcholine between presynaptic and postsynaptic nerve terminals.

Automatic matches of the figure's words to Homo sapiens gene names (unchecked): CHAT, SLC18A3, FGFR3, ACHE
